Biosynthesis of fusatin, fusatinic acid, 8-oxo-fusatin, 8-oxo-isopentenyladenine in Fusarium pseudograminearum CS3096

Organism: Fusarium pseudograminearum CS3096 (NCBI taxon 1028729)
Biosynthetic class: other
Locus: CM003200.1, positions 7244202-7253668
Annotation: completeness unknown, quality questionable.

Compounds
- fusatin: SMILES CC1=CN(C2=NC=NC3=C2[NH]C=N3)C=C1; database ids npatlas:NPA032864
- fusatinic acid: SMILES O=C(O)C1=CN(C2=NC=NC3=C2[NH]C=N3)C=C1; database ids npatlas:NPA032865
- 8-oxo-fusatin: SMILES CC1=CN(C2=NC=NC3=C2[NH]C(=O)[NH]3)C=C1; database ids npatlas:NPA032866
- 8-oxo-isopentenyladenine: SMILES CC(C)=CCNC1=NC=NC2=C1[NH]C(=O)[NH]2; database ids npatlas:NPA032867

Genes, in cluster order
- FPSE_06372 (EKJ73454.1): hypothetical protein
- FPSE_06371 (EKJ73453.1): hypothetical protein

References: PMID 28802024, PMID 31279974